# Paramethasone acetate
KEGG compound C12656

Properties:
  Formula: C24H31FO6
  Exact mass: 434.2105
  Mol weight: 434.4977

Classification:
  Lipids > ST  Sterol lipids > ST02 Steroids > ST0203 C21 steroids (gluco/mineralocorticoids, progestogins) and derivatives

Comment:
  Same as: D01229

Cross-references:
  CAS: 1597-82-6
  PubChem: 583046
  ChEBI: 31963
  LIPIDMAPS: LMST02030123
  NIKKAJI: J7.525F
